Pathway figure: illinMetabolite profiling of the effect of prenatal stimuli across postnatal treatments in the liver
Paper: illinMetabolite profiling of the effect of prenatal stimuli across postnatal treatments in the liver. Bruce R. Southey, et al. Mol Cell Endocrinol. 2026 May;615(NA). PMC13292808, F3

Caption: Visualization of the relationship (edges) in the Kyoto Encyclopedia of Genes and Genome database between the differentially abundant metabolites between prenatal and postnatal stimuli and sex groups (blue nodes) and connected compounds (orange nodes) in the enriched purine and pyrimidine metabolism pathways
